Relations of Homo sapiens PIP5K1A in Recon X, through Pathway Commons
Pathway Commons derived these pairs by rule from the database's reactions. Any PMIDs belong to those reactions, and may not test the pair.

PIP5K1A catalyses a step that follows the step catalysed by CDIPT [PMID 2425833, 9660759, 10358929]; HCST [PMID 1850246, 1851250, 2174884, 7624799, 7628435, 7713498 and 11 more]; PI4K2A [PMID 164238, 1850246, 1851250, 2170402, 2174884, 7852364 and 23 more]; PI4KB [PMID 164238, 1850246, 1851250, 2170402, 2174884, 7852364 and 12 more]; PIK3C2A [PMID 1850246, 1851250, 2174884, 7624799, 7628435, 7713498 and 27 more]; PIK3C2B [PMID 1850246, 1851250, 2174884, 7624799, 7628435, 7713498 and 27 more]; PIK3C2G [PMID 1850246, 1851250, 2174884, 7624799, 7628435, 7713498 and 27 more]; PIK3C3 [PMID 7624799, 7628435, 7713498, 8246984, 9043658, 9113989 and 8 more]; PIK3CA [PMID 1850246, 1851250, 2174884, 7624799, 7628435, 7713498 and 27 more]; PIK3CB [PMID 1850246, 1851250, 2174884, 7624799, 7628435, 7713498 and 26 more]; PIK3CD [PMID 1850246, 1851250, 2174884, 7624799, 7628435, 7713498 and 26 more]; PIK3CG [PMID 1850246, 1851250, 2174884, 7624799, 7628435, 7713498 and 27 more]; PIK3R1 [PMID 1850246, 1851250, 2174884, 7624799, 7628435, 7713498 and 26 more]; PIK3R2 [PMID 1850246, 1851250, 2174884, 7624799, 7628435, 7713498 and 26 more]; PIK3R3 [PMID 1850246, 1851250, 2174884, 7624799, 7628435, 7713498 and 26 more]; PIK3R5 [PMID 1850246, 1851250, 2174884, 7624799, 7628435, 7713498 and 26 more]; PIP4K2A [PMID 9211928, 9367159, 9660759, 10231032, 10358929, 11493657 and 5 more]; PIP4K2B [PMID 9211928, 9367159, 9660759, 10231032, 10358929, 11493657 and 5 more]; PIP4K2C [PMID 9211928, 9367159, 10231032, 10358929, 11493657]; PIP5K1B [PMID 1850246, 1851250, 2174884, 8042983, 9211928, 9367159 and 9 more]; PIP5K1C [PMID 1850246, 1851250, 2174884, 8042983, 9211928, 9367159 and 9 more]; PLD1 [PMID 3135804, 9211928, 10231032, 10358929, 11493657]; PLD2 [PMID 3135804, 9660759, 10358929].
PIP5K1A catalyses a step that precedes the step catalysed by HCST [PMID 164238, 2174051, 7624799, 7713498, 7852364, 8246984 and 7 more]; MTMR3 [PMID 7556092, 9660759, 10224048, 10358929, 11676921, 12118066 and 9 more]; PI4K2A [PMID 9211928, 9367159, 9660759, 10231032, 10358929, 11493657]; PI4KB [PMID 7961848, 9211928, 9367159, 9660759, 10231032, 10358929 and 1 more]; PIK3C2A [PMID 9043658, 9211928, 9660759, 10231032, 10358929, 11493657]; PIK3C2B [PMID 8632828, 9043658, 9211928, 9660759, 10231032, 10358929 and 3 more]; PIK3C2G [PMID 9043658, 9211928, 9660759, 10231032, 10358929, 11493657]; PIK3C3 [PMID 1374684, 1381348, 2466336, 2833705, 7543144, 7624799 and 133 more]; PIK3CA [PMID 164238, 1374684, 1381348, 1652056, 2170402, 2174051 and 178 more]; PIK3CB [PMID 164238, 1374684, 1381348, 1652056, 2170402, 2174051 and 172 more]; PIK3CD [PMID 164238, 1372019, 1374684, 1381348, 2170402, 2174051 and 144 more]; PIK3CG [PMID 164238, 1374684, 1381348, 1652056, 2170402, 2174051 and 172 more]; PIK3R1 [PMID 164238, 1372019, 1374684, 1381348, 1652056, 2170402 and 180 more]; PIK3R2 [PMID 164238, 1374684, 1381348, 2170402, 2174051, 2466336 and 139 more]; PIK3R3 [PMID 164238, 1374684, 1381348, 2170402, 2174051, 2466336 and 141 more]; PIK3R5 [PMID 164238, 1374684, 1381348, 2170402, 2174051, 2466336 and 139 more]; PIP5K1B [PMID 1850246, 1851250, 2174884, 8042983, 9211928, 9367159 and 9 more]; PIP5K1C [PMID 1850246, 1851250, 2174884, 8042983, 9211928, 9367159 and 9 more]; PLCB3 [PMID 164238, 1319997, 1328213, 1333955, 1374290, 1376928 and 96 more]; PLCB4 [PMID 164238, 1333955, 1644792, 2167438, 2170402, 2550068 and 51 more]; PLCD1 [PMID 164238, 1333955, 1644792, 2167438, 2170402, 2550068 and 48 more]; PLCD3 [PMID 164238, 1333955, 1644792, 2167438, 2170402, 2550068 and 47 more]; PLCD4 [PMID 164238, 1644792, 2167438, 2170402, 7607669, 7612006 and 21 more]; PLCE1 [PMID 164238, 1333955, 1644792, 2167438, 2170402, 2550068 and 47 more]; PLCG1 [PMID 164238, 1319997, 1333955, 1644792, 1708307, 2167438 and 81 more].
PIP5K1A catalyses a step that precedes the step catalysed by PLCG2 [PMID 164238, 1319997, 1333955, 1374290, 1374684, 1376928 and 207 more]; PLCH1 [PMID 164238, 1333955, 1644792, 2167438, 2170402, 2550068 and 47 more]; PLCH2 [PMID 164238, 1333955, 1644792, 2167438, 2170402, 2550068 and 47 more]; PLCL1 [PMID 164238, 1644792, 2167438, 7607669, 7612006, 7633416 and 20 more]; PLCXD2 [PMID 164238, 1644792, 2167438, 7607669, 7612006, 7633416 and 20 more]; PLCZ1 [PMID 164238, 1333955, 1644792, 2167438, 2170402, 2550068 and 47 more]; PLD1 [PMID 3135804, 9211928, 10231032, 10358929, 11493657].
PIP5K1A controls consumption of 1-phosphatidyl-1D-myo-inositol 3,4,5-trisphosphate(7-) [PMID 9211928, 10231032, 10358929, 11493657]; 1-phosphatidyl-1D-myo-inositol 3,4-bisphosphate(5-) [PMID 1850246, 1851250, 2174884, 8042983, 10358929]; 1-phosphatidyl-1D-myo-inositol 3,5-bisphosphate(5-) [PMID 9211928, 10231032, 10358929, 11493657]; 1-phosphatidyl-1D-myo-inositol 3-phosphate(3-) [PMID 9211928, 9367159, 9660759, 10231032, 10358929, 11493657 and 4 more]; 1-phosphatidyl-1D-myo-inositol 4-phosphate(3-) [PMID 164238, 7852364, 8841185, 8955136]; 1-phosphatidyl-1D-myo-inositol 5-phosphate(3-) [PMID 9211928, 10231032, 10358929, 11493657]; 1-phosphatidyl-1D-myo-inositol(1-) [PMID 9211928, 9660759, 10231032, 10358929, 11493657].
PIP5K1A controls production of 1-phosphatidyl-1D-myo-inositol 3,4,5-trisphosphate(7-) [PMID 1850246, 1851250, 2174884, 8042983, 9211928, 9660759 and 6 more]; 1-phosphatidyl-1D-myo-inositol 3,4-bisphosphate(5-) [PMID 9211928, 9367159, 10358929]; 1-phosphatidyl-1D-myo-inositol 3,5-bisphosphate(5-) [PMID 9211928, 9660759, 10231032, 10358929, 11493657]; 1-phosphatidyl-1D-myo-inositol 3-phosphate(3-) [PMID 9211928, 10231032, 10358929, 11493657]; 1-phosphatidyl-1D-myo-inositol 4,5-bisphosphate [PMID 164238, 2170402, 7852364, 8841185, 8955136]; 1-phosphatidyl-1D-myo-inositol 5-phosphate(3-) [PMID 9211928, 9660759, 10231032, 10358929, 11493657]; 1-phosphatidyl-1D-myo-inositol(1-) [PMID 9211928, 10231032, 10358929, 11493657].